MNXR163022: TNT nitroreductase Meisenheimer monohydride complex forming

Reaction: 2 2,4,6-trinitrotoluene + NADPH = 2 2 4 6 Trinitrotoluene Meisenheimer monohydride complex + NADP(+)
Not balanced or not checked.
Compounds:
- 2,4,6-trinitrotoluene (MNXM1094296; chebi:46053), C7H5N3O6, charge 0, SMILES CC1=C([N+](=O)[O-])C=C([N+](=O)[O-])C=C1[N+](=O)[O-]
- NADPH (MNXM738702; chebi:57783), C21H26N7O17P3, charge -4, SMILES NC(=O)C1=CN([C@@H]2O[C@H](COP(=O)([O-])OP(=O)([O-])OC[C@H]3O[C@@H](N4C=NC5=C4N=CN=C5N)[C@H](OP(=O)([O-])[O-])[C@@H]3O)[C@@H](O)[C@H]2O)C=CC1
- 2 4 6 Trinitrotoluene Meisenheimer monohydride complex (MNXM1094298; biggM:tntmmh)
- NADP(+) (MNXM5; chebi:58349), C21H25N7O17P3, charge -3, SMILES NC(=O)C1=CC=C[N+]([C@@H]2O[C@H](COP(=O)([O-])OP(=O)([O-])OC[C@H]3O[C@@H](N4C=NC5=C4N=CN=C5N)[C@H](OP(=O)([O-])[O-])[C@@H]3O)[C@@H](O)[C@H]2O)=C1

The same reaction in each source database:
- BiGG TNTR3 (TNT nitroreductase Meisenheimer monohydride complex forming): Nicotinamide adenine dinucleotide phosphate + 2 2 4 6 Trinitrotoluene Meisenheimer monohydride complex = H+ + Nicotinamide adenine dinucleotide phosphate - reduced + 2 2 4 6 Trinitrotoluene
